# UDP-glucose 4,6-dehydratase
KEGG ortholog K12450
Symbol: RHM
EC: 4.2.1.76

Reactions catalysed
UDP-glucose <=> UDP-4-dehydro-6-deoxy-D-glucose + H2O (R00293)

Pathways
O-Antigen nucleotide sugar biosynthesis (map00541)
Metabolic pathways (map01100)
Biosynthesis of nucleotide sugars (map01250)

Modules
UDP-L-Rha biosynthesis, UDP-Glc => UDP-L-Rha (M01021)

Functional classification
Enzymes > 4. Lyases > 4.2  Carbon-oxygen lyases > 4.2.1  Hydro-lyases > 4.2.1.76  UDP-glucose 4,6-dehydratase

Genes in model organisms
Caenorhabditis elegans (nematode): rml-4
Arabidopsis thaliana (thale cress): MUM4, RHM1, RHM3
Oryza sativa japonica (Japanese rice): 4332425

Cross-references
GO: 0050377

References
Usadel B et al. RHM2 is involved in mucilage pectin synthesis and is required for the development of the seed coat in Arabidopsis. Plant Physiol 134:286-95 (2004) doi:10.1104/pp.103.034314
